A pathway in Mus musculus.

How the pathway is wired:
- Tfpi inhibits Group object (F3, F7)
- Tfpi inhibits F10
- Group object (F3, F7) leads to Group object (F10, F5)
- Group object (F10, F5) leads to F2
- F2 leads to F2r + Group object (F3, F7)
- F2 leads to Fgb
- F2r leads to Platelet, monocyte, lymphocyte, endothelial cells, smooth muscle cells, activation, etc. (dashed line)
- Vascular injury leads to F3 (dashed line)
- Serpind1 inhibits F2
- Thrombin leads to Thbd + F11 + F13b
- Thbd leads to Proc
- Proc leads to Serpine1
- Serpine1 inhibits Plat
- Plat leads to Plg
- Plg leads to Clot + Plau
- Plg leads to C3 Convertase (dashed line)
- Clot leads to fibrin degradation products (dashed line)
- C3 Convertase leads to Group object (C3, H2-Bf (Cfb))
- C3 Convertase leads to Hc
- C3 Convertase leads to Group object (Cr1, Cr2)
- Hc leads to Cell lysis (promoted by C7; dashed line)
- F9 leads to Group object (F10, F5)
- F13b leads to Group object
- Group object leads to Clot (dashed line)
- Serpinc1 inhibits F11
- Serpinc1 inhibits Group object (Vwf, F8, F9)
- F11 leads to Group object (Vwf, F8, F9)
- Serpina5 inhibits F2 (this step inhibits Group object (F10, F5))
- A2m inhibits Group object (Proc, Pros1)
- Group object (Proc, Pros1) leads to Group object (F10, F5) + Group object (Vwf, F8, F9)
- Plau leads to Plaur
- Plaur leads to Cell adhesion, migration, proliferation, etc. (dashed line)
- Collagen, basement membrane, activated platelets etc. leads to F12 (dashed line)
- F12 leads to F11
- F12 leads to Plg + Klkb1
- F12 leads to H2-Bf (Cfb) (dashed line)
- Klkb1 leads to Plg
- Klkb1 leads to Kng1
- Kng1 leads to F12 (with Klkb1)
- Kng1 leads to Bradykinin
- Bradykinin leads to Bdkrb1
- Bdkrb1 leads to Cell adhesion, migration, proliferation, etc. (dashed line)
- Serpinf2 inhibits Plg
- Group object (Crry (Cr1l), Daf1 (Cd55), Daf2 (Cd55b), Mcp (Cd46)) inhibits C3 Convertase
- Cfh inhibits H2-Bf (Cfb)
- Cfi inhibits C3 Convertase
- Cd59a inhibits C9
- Zymosan insulin etc. leads to C3 (dashed line)
- C3 leads to C3 Convertase
- Mbl1 -- Masp1
- Mbl1 -- Masp2
- Masp2 leads to Group object (C2, C4 (C4b))
- Group object (C2, C4 (C4b)) leads to C3 Convertase
- Group object (C2, C4 (C4b)) leads to Group object (C3ar1, C5r1 (C5ar1)) (with Hc, C3 Convertase)
- Antibody/antigen complex -- Group object (C1qa, C1s (C1s1), C1r (C1ra), C1qb, C1qg (C1qc))
- Group object (C1qa, C1s (C1s1), C1r (C1ra), C1qb, C1qg (C1qc)) leads to Group object (C2, C4 (C4b))
- C4bp inhibits Group object (C2, C4 (C4b))
- Serping1 inhibits Group object (C1qa, C1s (C1s1), C1r (C1ra), C1qb, C1qg (C1qc))

Also drawn, without a connecting line: Serpina1; Adn (Cfd); C6; 1700013L23Rik (C8g)

Members (62): Proc, C1qa, Kng1, F10, Masp1, Serping1, Tfpi, Vwf, Plau, A2m, Cr1l, C4bp, F8, F12, Cd59a, Thbd, Plg, C1s1, C3, Cfh, C7, Serpinc1, Cd55, C3ar1, Cfb, F2, Serpine1, F3, Cd55b, F11, F7, F5, C8g, Plaur, Serpinf2, Plat, C2, Cpb2, Mbl1, Hc, C6, Masp2, C1ra, C1qb, F9, F2r, C4b, Cfi, C5ar1, Bdkrb1, Cfd, Serpind1, Pros1, Cd46, Cr2, Serpina1, C1qc, Serpina5, F13b, Klkb1, Fgb, C9

Compounds: Bradykinin (HMDB0004246)

This is the pathway: Complement and coagulation cascades
Organism: Mus musculus. WikiPathways WP449.
Classified as: complement system pathway; coagulation cascade pathway

Diagram labels: Coagulation Cascade; Extrinsic pathway; Cross-linked; fibrin polymer; Degradation; Kinin kallikrein system; Fibrinolytic system; Complement Cascade; Alternative Pathway; Lectin Pathway; C3b/Bb; C4b/2a; membrane attack complex; C3b; Classical Pathway; C4a; C3a; C5a; Mediators; Muscle contraction,; Chemotaxis,; C3b/4b, C3b, C3d; Inflammation, etc.
Notes on components:
- C7: MGI:88235 LL:109828